Pathway: dTTP biosynthesis
Organism: Shewanella amazonensis (strain ATCC BAA-1098 / SB2B)

Class: Pyrimidine metabolism

Member: Thymidylate synthase, gene thyA (Sama_0867), UniProt A1S3W8, EC 2.1.1.45
  dUMP + (6R)-5,10-methylene-5,6,7,8-tetrahydrofolate = 7,8-dihydrofolate + dTMP [RHEA:12104]
  Location: Cytoplasm
  Function: Catalyzes the reductive methylation of 2'-deoxyuridine-5'-monophosphate (dUMP) to 2'-deoxythymidine-5'-monophosphate (dTMP) while utilizing 5,10-methylenetetrahydrofolate (mTHF) as the methyl donor and reductant in the reaction, yielding dihydrofolate (DHF) as a by-product. This enzymatic reaction provides an intracellular de novo source of dTMP, an essential precursor for DNA biosynthesis.
  Evidence for the pathway: by sequence model
